Kinetic measurements of one enzymatic reaction
Agrobacterium tumefaciens: pterin deaminase (EC 3.5.4.11), codAch2 (B9J8S0). Source: Assignment of pterin deaminase activity to an enzyme of unknown function guided by homology modeling and docking (PMID 23256477).
  forward direction; recombinant; pH 7.7; Km(Neopterin) 6.1e-05 ± 7e-06 M, kcat/Km(Neopterin) 3.1e+05 M^-1 s^-1, kcat 19 ± 1 s^-1

Reaction: H2O + Neopterin <-> NH3 + 2,4-Dihydroxy-6-(D-erythro-1,2,3-trihydroxypropyl)pteridine (SABIO-RK)
MetaNetX Reaction: MNXR172121